N-(5-phospho-beta-D-ribosyl)anthranilate ketol-isomerase
KEGG reaction R03509

Equation:
N-(5-Phospho-D-ribosyl)anthranilate <=> 1-(2-Carboxyphenylamino)-1-deoxy-D-ribulose 5-phosphate

Compounds:
* 1-(2-Carboxyphenylamino)-1-deoxy-D-ribulose 5-phosphate (C01302, C12H16NO9P)
* N-(5-Phospho-D-ribosyl)anthranilate (C04302, C12H16NO9P)

Substrate-product pairs:
* 1-(2-Carboxyphenylamino)-1-deoxy-D-ribulose 5-phosphate / N-(5-Phospho-D-ribosyl)anthranilate (RC00945)

Pathways:
* Phenylalanine, tyrosine and tryptophan biosynthesis (map00400)
* Metabolic pathways (map01100)
* Biosynthesis of secondary metabolites (map01110)
* Biosynthesis of amino acids (map01230)

Modules:
* Tryptophan biosynthesis, chorismate => tryptophan (M00023)

Enzymes:
* phosphoribosylanthranilate isomerase (EC 5.3.1.24)

Orthologs:
* phosphoribosylanthranilate isomerase (trpF, K01817): budding yeast TRP1; Arabidopsis PAI1, PAI3, PAI2
* indole-3-glycerol phosphate synthase / phosphoribosylanthranilate isomerase (trpCF, K13498): E. coli trpC
* anthranilate synthase / indole-3-glycerol phosphate synthase / phosphoribosylanthranilate isomerase (TRP1, K13501)
* phosphoribosyl isomerase A (priA, K24017)

Cross-references:
* RHEA: 21543
